A KEGG ortholog group

[Functional classification]
* KEGG Orthology (KO) > Brite Hierarchies > Protein families: metabolism > Peptidoglycan biosynthesis and degradation proteins
* Enzymes > 4. Lyases > 4.2  Carbon-oxygen lyases > 4.2.2  Acting on polysaccharides > 4.2.2.29  this ortholog
* Peptidoglycan biosynthesis and degradation proteins > Peptidoglycan biosynthesis and degradation > Lytic transglycosylase

Name of this ortholog: peptidoglycan lytic transglycosylase
KEGG ortholog K27245
Symbol: sleB
EC: 4.2.2.29

[Genes in model organisms]
* Bacillus subtilis subsp. subtilis 168: sleB

[Cross-references]
* COG: COG3773 COG3409
